A-DOUBLE-STRANDED-DNA-WITH-A-3-OVERHANG (cpd37041) in ModelSEED biochemistry

Synonyms: a double stranded DNA with a RecA protein loaded 3' overhang

MetaCyc A-DOUBLE-STRANDED-DNA-WITH-A-3-OVERHANG

Formed in:
- H2O + ATP + EG10823-MONOMER + a-double-stranded-DNA-with-a-blunt-end <=> ADP + Phosphate + H+ + A-DOUBLE-STRANDED-DNA-WITH-A-3-OVERHANG (rxn46361)
- H2O + ATP + a-double-stranded-DNA-with-a-blunt-end + a RecA DNA recombination and repair protein <=> ADP + Phosphate + H+ + A-DOUBLE-STRANDED-DNA-WITH-A-3-OVERHANG (rxn59686)